XMP biosynthesis via salvage pathway in Levilactobacillus brevis (strain ATCC 367 / BCRC 12310 / CIP 105137 / JCM 1170 / LMG 11437 / NCIMB 947 / NCTC 947) (Lactobacillus brevis)

Class: Purine metabolism

Sub-pathway: XMP from xanthine
Step 1 of 1: Xanthine phosphoribosyltransferase, gene xpt (LVIS_1636), UniProt Q03Q10, EC 2.4.2.22
  XMP + diphosphate = xanthine + 5-phospho-alpha-D-ribose 1-diphosphate [RHEA:10800]
  Location: Cytoplasm
  Evidence for the pathway: by sequence model
